Organism: Homo sapiens
EC: 1.3.3.3

Function:
Key enzyme in heme biosynthesis. Catalyzes the oxidative decarboxylation of propionic acid side chains of rings A and B of coproporphyrinogen III.

Reactions catalysed:
Coproporphyrinogen III + Oxygen + 2 Hydrogen => Protoporphyrinogen IX + 2 Carbon dioxide + 2 Water

Enzyme or complex: Coproporphyrinogen-III oxidase, mitochondrial (CPOX, UniProt P36551)